Enzyme: S-adenosylmethionine:tRNA ribosyltransferase-isomerase
EC 2.4.99.17
Class: Transferases > Glycosyltransferases > Transferring other glycosyl groups
Systematic name: S-adenosyl-L-methionine:7-aminomethyl-7-deazaguanosine ribosyltransferase (ribosyl isomerizing; L-methionine, adenine releasing)
Also called: QueA enzyme; queuosine biosynthesis protein QueA

Reaction:
- S-adenosyl-L-methionine + 7-aminomethyl-7-carbaguanosine34 in tRNA = L-methionine + adenine + epoxyqueuosine34 in tRNA

Reactions in KEGG:
- S-Adenosyl-L-methionine + tRNA 7-aminomethyl-7-carbaguanine <=> L-Methionine + Adenine + Epoxyqueuosine in tRNA (R10220)

Substrates:
- S-adenosyl-L-methionine; 7-aminomethyl-7-carbaguanosine34 in tRNA

Products:
- L-methionine; adenine; epoxyqueuosine34 in tRNA

Comment:
- The reaction is a combined transfer and isomerization of the ribose moiety of S-adenosyl-L-methionine to the modified guanosine base in the wobble position in tRNAs specific for Tyr, His, Asp or Asn. It is part of the queuosine biosynthesis pathway.

Orthologs:
- S-adenosylmethionine:tRNA ribosyltransferase-isomerase (queA, K07568): E. coli queA

History:
- EC 2.4.99.17 created 2012

References:
- Slany RK et al. A new function of S-adenosylmethionine: the ribosyl moiety of AdoMet is the precursor of the cyclopentenediol moiety of the tRNA wobble base queuine. Biochemistry 32:7811-7 (1993) PMID:8347586
- Slany RK et al. Transfer and isomerization of the ribose moiety of AdoMet during the biosynthesis of queuosine tRNAs, a new unique reaction catalyzed by the QueA protein from Escherichia coli. Biochimie 76:389-93 (1994) PMID:7849103
- Kinzie SD et al. Mechanistic studies of the tRNA-modifying enzyme QueA: a chemical imperative for  the use of AdoMet as a "ribosyl" donor. Org Lett 2:1307-10 (2000) PMID:10810734
- Van Lanen SG and Iwata-Reuyl D. Kinetic mechanism of the tRNA-modifying enzyme S-adenosylmethionine:tRNA ribosyltransferase-isomerase (QueA). Biochemistry 42:5312-20 (2003) PMID:12731872
- Mathews I et al. Crystal structure of S-adenosylmethionine:tRNA ribosyltransferase-isomerase (QueA) from Thermotoga maritima at 2.0 A resolution reveals a new fold. Proteins 59:869-74 (2005) PMID:15822125
- Grimm C et al. Crystal structure of Bacillus subtilis S-adenosylmethionine:tRNA ribosyltransferase-isomerase. Biochem Biophys Res Commun 351:695-701 (2006) PMID:17083917
